Automatic matches of the figure's words to Homo sapiens gene names (unchecked): CD4, CTLA4, LCK, CD48, CBL, FYN, CD38, LAT, RHOC, ITK, GRB2, BCL10, ICOS, CD28, PDK1

Caption: Age-related alteration of gene expression in the TCR signaling pathway. The age-related genes were assembled from the literature based on the significant changes reported by the original articles which were applied for all figures (Chen et al., ; Mo et al., ; Yung and Mo, ; Fann et al., ; Czesnikiewicz-Guzik et al., ; Henson and Akbar, ; Lazuardi et al., ; Weng et al., ; Cao et al., ; Hernandez-Lopez et al., ; Alonso-Arias et al., ; Mirza et al., ; Cane et al., ). Three-hundred five up-regulated and 472 down-regulated genes in aged human T cells including CD4 and CD8 T cells were analyzed using KEGG analysis in the WEB-based GEne SeT AnaLysis Toolkit (WebGestalt). The entire TCR signaling pathway is included and the molecules with lower gene expression compared with young are highlighted in red text and different border color indicating specific T cell subsets. The altered expressed genes in the TCR signaling pathway include CD3G, LCK, GRAP2 (encode GADS), GRB2, ITK, NCK, MAPK signaling pathway molecules SOS2 and MAPK1 (encode Erk), CD28, PI3K-AKT signaling pathway molecules PI3K, PDK1, and AKT, DLG1 (encode DLGH1) and MAPK14 (encode p38).
Paper: T Cell Aging: A Review of the Transcriptional Changes Determined from Genome-Wide Analysis. Guobing Chen, et al. Front Immunol. 2013;4:121. PMC3657702, F1
Pathway figure: Age-related alteration of gene expression in the TCR signaling pathway
